Variant: STT3B deficiency
KEGG variant 201595v1, Homo sapiens
Type: Loss of function
Gene: STT3B  STT3 oligosaccharyltransferase complex catalytic subunit B

Variations:
* mutations; OmimVar: 608605

Networks:
* N-Glycan biosynthesis (nt06015)

Diseases:
* Congenital disorders of glycosylation type I (H00118)

References:
* Shrimal S et al. Mutations in STT3A and STT3B cause two congenital disorders of glycosylation. Hum Mol Genet 22:4638-45 (2013) doi:10.1093/hmg/ddt312
